Hydroxyacid-oxoacid transhydrogenase, mitochondrial (gene ADHFE1, UniProt Q8IWW8, HMDBP03831, locus 8q13.1); also called ADHFe1, Alcohol dehydrogenase iron-containing protein 1, Fe-containing alcohol dehydrogenase, HOT

Organism: Homo sapiens
EC: 1.1.99.24
Location: Mitochondrion
General function: Involved in oxidoreductase activity
Specific function: Catalyzes the cofactor-independent reversible oxidation of gamma-hydroxybutyrate (GHB) to succinic semialdehyde (SSA) coupled to reduction of 2-ketoglutarate (2-KG) to D-2-hydroxyglutarate (D-2-HG). D,L-3-hydroxyisobutyrate and L-3-hydroxybutyrate (L-3-OHB) are also substrates for HOT with 10-fold lower activities.
Domains: Fe-ADH (PF00465)

Associated metabolites
Fe2+; D-2-Hydroxyglutaric acid; Acetoacetic acid; Oxoglutaric acid; (S)-3-Hydroxybutyric acid; Succinic acid semialdehyde; Propyl alcohol; 1-Butanol; Isobutanol; 1-Pentanol; 1-Hexanol; Isopropyl alcohol; 4-Hydroxybutyric acid; 2-Hydroxyglutarate

Gene Ontology
Biological process: molecular hydrogen transport; 2-oxoglutarate metabolic process
Cellular component: mitochondrial matrix
Function: ion binding; cation binding; catalytic activity; binding; oxidoreductase activity; metal ion binding
Molecular function: hydroxyacid-oxoacid transhydrogenase activity; metal ion binding
Process: metabolic process; oxidation reduction

References
PMID 14702039, PMID 15489334, PMID 16959974, PMID 15221005, PMID 12592711, PMID 16435184